Organism: Bdellovibrio bacteriovorus (strain ATCC 15356 / DSM 50701 / NCIMB 9529 / HD100)

Member: Apolipoprotein N-acyltransferase, gene lnt (Bd1278), UniProt P61032, EC 2.3.1.269
  N-terminal S-1,2-diacyl-sn-glyceryl-L-cysteinyl-[lipoprotein] + a glycerophospholipid = N-acyl-S-1,2-diacyl-sn-glyceryl-L-cysteinyl-[lipoprotein] + a 2-acyl-sn-glycero-3-phospholipid + H(+) [RHEA:48228]
  Location: Cell inner membrane; Multi-pass membrane protein
  Evidence for the pathway: by sequence model

Pathway: lipoprotein biosynthesis (N-acyl transfer) (protein modification) in Bdellovibrio bacteriovorus (strain ATCC 15356 / DSM 50701 / NCIMB 9529 / HD100).
